Proposed model of cell signaling associated with the ALK5-SMAD2/3 tumor-suppressive arm identified by Monsivais et al
Tumor-suppressive signaling in the uterus. Qinglei Li. Proc Natl Acad Sci U S A. 2019 Feb 26;116(9):3367-3369. PMC6397540, Fig. 1

Proposed model of cell signaling associated with the ALK5-SMAD2/3 tumor-suppressive arm identified by Monsivais et al. () and Kriseman et al. () in the uterus. TGF-βs and activins signal through TGFBR2/ALK5 and ACVR2A/ACVR2B/ALK4 receptor complexes, respectively. In contrast, BMPs signal through BMPR2/ACVR2A/ACVR2B and ALK1/2/3/6 receptors, which impinge on SMAD1/5/8. Because cell signaling initiated both by activins and TGF-βs converges on SMAD2/3, ALK4 and ALK5 may play redundant roles in endometrial cancer development. The existence of antagonisms between tumor-suppressive TGF-β and oncogenic BMP signaling is supported by increased expression of BMP target genes in Smad2/3 cKO uteri (). It should be pointed out that the ligand-induced cell signaling, receptor utilization, and pathway interactions shown in this model require further experimental testing.

Possible Homo sapiens genes, matched automatically to the figure's text: TGFBR2, ACVR2A, ACVR2B, BMPR2, SMAD5, SMAD1, SMAD2, SMAD3
